Relations of Homo sapiens KCNK6 in HumanCyc, through Pathway Commons
These relations were computed from reaction records, so a cited paper may support only one of the underlying steps.

KCNK6 catalyses a step that follows the step catalysed by ATP1A1 [PMID 2430951, 2477373, 2559024, 2838329, 8798450, 8918259 and 64 more]; ATP1A2 [PMID 2430951, 2477373, 2559024, 2838329, 8798450, 8918259 and 64 more]; ATP1A3 [PMID 2430951, 2477373, 2559024, 2838329, 8798450, 8918259 and 64 more]; ATP1A4 [PMID 2430951, 2477373, 2559024, 2838329, 8798450, 8918259 and 64 more]; ATP1B1 [PMID 2430951, 2477373, 2559024, 2838329, 8798450, 8918259 and 64 more]; ATP1B2 [PMID 2430951, 2477373, 2559024, 2838329, 8798450, 8918259 and 64 more]; ATP1B3 [PMID 2430951, 2477373, 2559024, 2838329, 8798450, 8918259 and 64 more]; FXYD2 [PMID 2430951, 2477373, 2559024, 2838329, 8798450, 8918259 and 64 more]; NKAIN1; NKAIN2; NKAIN3; NKAIN4.
KCNK6 catalyses a step that precedes the step catalysed by ATP1A1 [PMID 2430951, 2477373, 2559024, 2838329, 8798450, 8918259 and 64 more]; ATP1A2 [PMID 2430951, 2477373, 2559024, 2838329, 8798450, 8918259 and 64 more]; ATP1A3 [PMID 2430951, 2477373, 2559024, 2838329, 8798450, 8918259 and 64 more]; ATP1A4 [PMID 2430951, 2477373, 2559024, 2838329, 8798450, 8918259 and 64 more]; ATP1B1 [PMID 2430951, 2477373, 2559024, 2838329, 8798450, 8918259 and 64 more]; ATP1B2 [PMID 2430951, 2477373, 2559024, 2838329, 8798450, 8918259 and 64 more]; ATP1B3 [PMID 2430951, 2477373, 2559024, 2838329, 8798450, 8918259 and 64 more]; FXYD2 [PMID 2430951, 2477373, 2559024, 2838329, 8798450, 8918259 and 64 more]; NKAIN1; NKAIN2; NKAIN3; NKAIN4.
KCNK6 controls transport of the chemical potassium(1+) [PMID 9023774, 9230439, 9452476, 9831708, 10025409, 10219239 and 51 more].